MNXR196514: reaction in the MetaNetX namespace

Reaction: 5-chlorocarbonyl-4-hydroxy-penta-2,4-dienate + 2 H(+) = chlorohydroquinone + O2
Mass and charge balanced.

The same reaction in each source database:
- MetaCyc LINE-RXN: chlorohydroquinone + dioxygen => 2 H+ + 5-chlorocarbonyl-4-hydroxy-penta-2,4-dienate
